One subsystem of iECED1_1282, a genome-scale metabolic model of Escherichia coli ED1a: 321 reactions and 214 genes (part 1 of 2).

reaction | equation | compartment | EC | gene rule | PMID
2-Acyl-sn-glycero-3-phosphatidate (n-C12:0) transporter via facilitated diffusion (periplasm) | 2-dodecanoyl-sn-glycerol 3-phosphate [periplasm] => 2-dodecanoyl-sn-glycerol 3-phosphate [cytosol] | several | - | ygeD [ECED1_3291] | -
2-Acyl-sn-glycero-3-phosphatidate (n-C14:0) transporter via facilitated diffusion (periplasm) | 2-tetradecanoyl-sn-glycerol 3-phosphate [periplasm] => 2-tetradecanoyl-sn-glycerol 3-phosphate [cytosol] | several | - | ygeD [ECED1_3291] | -
2-Acyl-sn-glycero-3-phosphatidate (n-C14:1) transporter via facilitated diffusion (periplasm) | 2-tetradec-7-enoyl-sn-glycerol 3-phosphate [periplasm] => 2-tetradec-7-enoyl-sn-glycerol 3-phosphate [cytosol] | several | - | ygeD [ECED1_3291] | -
2-Acyl-sn-glycero-3-phosphatidate (n-C16:0) transporter via facilitated diffusion (periplasm) | 2-hexadecanoyl-sn-glycerol 3-phosphate [periplasm] => 2-hexadecanoyl-sn-glycerol 3-phosphate [cytosol] | several | - | ygeD [ECED1_3291] | -
2-Acyl-sn-glycero-3-phosphatidate (n-C16:1) transporter via facilitated diffusion (periplasm) | 2-hexadec-9-enoyl-sn-glycerol 3-phosphate [periplasm] => 2-hexadec-9-enoyl-sn-glycerol 3-phosphate [cytosol] | several | - | ygeD [ECED1_3291] | -
2-Acyl-sn-glycero-3-phosphatidate (n-C18:0) transporter via facilitated diffusion (periplasm) | 2-octadecanoyl-sn-glycerol 3-phosphate [periplasm] => 2-octadecanoyl-sn-glycerol 3-phosphate [cytosol] | several | - | ygeD [ECED1_3291] | -
1,2 diacylglycerol transport via flipping (periplasm to cytoplasm, n-C12:0) | 1,2-Diacyl-sn-glycerol (didodecanoyl, n-C12:0) [periplasm] => 1,2-Diacyl-sn-glycerol (didodecanoyl, n-C12:0) [cytosol] | several | - | - | -
2-Acyl-sn-glycero-3-phosphatidate (n-C18:1) transporter via facilitated diffusion (periplasm) | 2-octadec-11-enoyl-sn-glycerol 3-phosphate [periplasm] => 2-octadec-11-enoyl-sn-glycerol 3-phosphate [cytosol] | several | - | ygeD [ECED1_3291] | -
1,2 diacylglycerol transport via flipping (periplasm to cytoplasm, n-C14:0) | 1,2-Diacyl-sn-glycerol (ditetradecanoyl, n-C14:0) [periplasm] => 1,2-Diacyl-sn-glycerol (ditetradecanoyl, n-C14:0) [cytosol] | several | - | - | -
1,2 diacylglycerol transport via flipping (periplasm to cytoplasm, n-C14:1) | 1,2-Diacyl-sn-glycerol (ditetradec-7-enoyl, n-C14:1) [periplasm] => 1,2-Diacyl-sn-glycerol (ditetradec-7-enoyl, n-C14:1) [cytosol] | several | - | - | -
1,2 diacylglycerol transport via flipping (periplasm to cytoplasm, n-C16:0) | 1,2-Diacyl-sn-glycerol (dihexadecanoyl, n-C16:0) [periplasm] => 1,2-Diacyl-sn-glycerol (dihexadecanoyl, n-C16:0) [cytosol] | several | - | - | -
1,2 diacylglycerol transport via flipping (periplasm to cytoplasm, n-C16:1) | 1,2-Diacyl-sn-glycerol (dihexadec-9-enoyl, n-C16:1) [periplasm] => 1,2-Diacyl-sn-glycerol (dihexadec-9-enoyl, n-C16:1) [cytosol] | several | - | - | -
1,2 diacylglycerol transport via flipping (periplasm to cytoplasm, n-C18:0) | 1,2-Diacyl-sn-glycerol (dioctadecanoyl, n-C18:0) [periplasm] => 1,2-Diacyl-sn-glycerol (dioctadecanoyl, n-C18:0) [cytosol] | several | - | - | -
1,2 diacylglycerol transport via flipping (periplasm to cytoplasm, n-C18:1) | 1,2-Diacyl-sn-glycerol (dioctadec-11-enoyl, n-C18:1) [periplasm] => 1,2-Diacyl-sn-glycerol (dioctadec-11-enoyl, n-C18:1) [cytosol] | several | - | - | -
(R)-Propane-1,2-diol facilitated transport (periplasm) | (R)-Propane-1,2-diol [periplasm] <=> (R)-Propane-1,2-diol [cytosol] | several | - | - | -
2-Acyl-sn-glycero-3-phosphoethanolamine (n-C12:0) transporter via facilitated diffusion (periplasm) | 2-Acyl-sn-glycero-3-phosphoethanolamine (n-C12:0) [periplasm] => 2-Acyl-sn-glycero-3-phosphoethanolamine (n-C12:0) [cytosol] | several | - | ygeD [ECED1_3291] | -
(S)-Propane-1,2-diol facilitated transport (periplasm) | (S)-Propane-1,2-diol [periplasm] <=> (S)-Propane-1,2-diol [cytosol] | several | - | - | -
1,4-alpha-D-glucan transport via ABC system (periplasm) | 1,4-alpha-D-glucan [periplasm] + ATP [cytosol] + H2O [cytosol] => 1,4-alpha-D-glucan [cytosol] + ADP [cytosol] + H+ [cytosol] + Phosphate [cytosol] | several | - | malE [ECED1_4750] and malF [ECED1_4749] and malG [ECED1_4748] and malK [ECED1_4751] | -
2-Acyl-sn-glycero-3-phosphoethanolamine (n-C14:0) transporter via facilitated diffusion (periplasm) | 2-Acyl-sn-glycero-3-phosphoethanolamine (n-C14:0) [periplasm] => 2-Acyl-sn-glycero-3-phosphoethanolamine (n-C14:0) [cytosol] | several | - | ygeD [ECED1_3291] | -
2-Acyl-sn-glycero-3-phosphoethanolamine (n-C14:1) transporter via facilitated diffusion (periplasm) | 2-Acyl-sn-glycero-3-phosphoethanolamine (n-C14:1) [periplasm] => 2-Acyl-sn-glycero-3-phosphoethanolamine (n-C14:1) [cytosol] | several | - | ygeD [ECED1_3291] | -
2-Acyl-sn-glycero-3-phosphoethanolamine (n-C16:0) transporter via facilitated diffusion (periplasm) | 2-Acyl-sn-glycero-3-phosphoethanolamine (n-C16:0) [periplasm] => 2-Acyl-sn-glycero-3-phosphoethanolamine (n-C16:0) [cytosol] | several | - | ygeD [ECED1_3291] | -
2,3-diaminopropionate transport in via proton symport | 2,3-diaminopropionate [periplasm] + H+ [periplasm] => 2,3-diaminopropionate [cytosol] + H+ [cytosol] | several | - | - | -
2-Acyl-sn-glycero-3-phosphoethanolamine (n-C16:1) transporter via facilitated diffusion (periplasm) | 2-Acyl-sn-glycero-3-phosphoethanolamine (n-C16:1) [periplasm] => 2-Acyl-sn-glycero-3-phosphoethanolamine (n-C16:1) [cytosol] | several | - | ygeD [ECED1_3291] | -
2-Acyl-sn-glycero-3-phosphoethanolamine (n-C18:0) transporter via facilitated diffusion (periplasm) | 2-Acyl-sn-glycero-3-phosphoethanolamine (n-C18:0) [periplasm] => 2-Acyl-sn-glycero-3-phosphoethanolamine (n-C18:0) [cytosol] | several | - | ygeD [ECED1_3291] | -
3-hydroxypropionate transport via proton symport (periplasm) | 3-Hydroxypropanoate [cytosol] + H+ [cytosol] => 3-Hydroxypropanoate [periplasm] + H+ [periplasm] | several | - | - | -
2-Acyl-sn-glycero-3-phosphoethanolamine (n-C18:1) transporter via facilitated diffusion (periplasm) | 2-Acyl-sn-glycero-3-phosphoethanolamine (n-C18:1) [periplasm] => 2-Acyl-sn-glycero-3-phosphoethanolamine (n-C18:1) [cytosol] | several | - | ygeD [ECED1_3291] | -
Acetoacetate transport via proton symport  (periplasm) | Acetoacetate [periplasm] + H+ [periplasm] <=> Acetoacetate [cytosol] + H+ [cytosol] | several | - | atoE [ECED1_2690] | -
Acetaldehyde reversible transport (periplasm) | Acetaldehyde [periplasm] <=> Acetaldehyde [cytosol] | several | - | none (spontaneous) | -
N-Acetyl-D-glucosamine transport via PEP:Pyr PTS  (periplasm) | N-Acetyl-D-glucosamine [periplasm] + Phosphoenolpyruvate [cytosol] => N-Acetyl-D-glucosamine 6-phosphate [cytosol] + Pyruvate [cytosol] | several | - | (crr [ECED1_2861] and ptsG [ECED1_1244] and ptsH [ECED1_2859] and ptsI [ECED1_2860]) or (nagE [ECED1_0660] and ptsH [ECED1_2859] and ptsI [ECED1_2860]) | -
Pyruvate reversible transport via proton symport (periplasm) | H+ [periplasm] + Pyruvate [periplasm] <=> H+ [cytosol] + Pyruvate [cytosol] | several | - | - | -
2-Acyl-sn-glycero-3-phosphoglycerol (n-C12:0) transporter via facilitated diffusion (periplasm) | 2-Acyl-sn-glycero-3-phosphoglycerol (n-C12:0) [periplasm] => 2-Acyl-sn-glycero-3-phosphoglycerol (n-C12:0) [cytosol] | several | - | ygeD [ECED1_3291] | -
N-acetyl-D-mannosamine transport via PTS  (periplasm) | N-Acetyl-D-mannosamine [periplasm] + Phosphoenolpyruvate [cytosol] => N-Acetyl-D-mannosamine 6-phosphate [cytosol] + Pyruvate [cytosol] | several | - | manX [ECED1_2020] and manY [ECED1_2021] and manZ [ECED1_2022] and ptsH [ECED1_2859] and ptsI [ECED1_2860] | -
N-acetylmuramate transport via PEP:Pyr PTS (periplasm) | N-Acetylmuramate [periplasm] + Phosphoenolpyruvate [cytosol] => N-acetylmuramate 6-phosphate [cytosol] + Pyruvate [cytosol] | several | - | crr [ECED1_2861] and murP [ECED1_2871] and ptsH [ECED1_2859] and ptsI [ECED1_2860] | -
N-acetylneuraminate proton symport (periplasm) | N-Acetylneuraminate [periplasm] + H+ [periplasm] => N-Acetylneuraminate [cytosol] + H+ [cytosol] | several | - | nanT [ECED1_3875] | -
2-Acyl-sn-glycero-3-phosphoglycerol (n-C14:0) transporter via facilitated diffusion (periplasm) | 2-Acyl-sn-glycero-3-phosphoglycerol (n-C14:0) [periplasm] => 2-Acyl-sn-glycero-3-phosphoglycerol (n-C14:0) [cytosol] | several | - | ygeD [ECED1_3291] | -
5-Methylthio-D-ribose transport via proton symport (periplasm) | 5-Methylthio-D-ribose [cytosol] + H+ [cytosol] => 5-Methylthio-D-ribose [periplasm] + H+ [periplasm] | several | - | - | -
2-Acyl-sn-glycero-3-phosphoglycerol (n-C14:1) transporter via facilitated diffusion (periplasm) | 2-Acyl-sn-glycero-3-phosphoglycerol (n-C14:1) [periplasm] => 2-Acyl-sn-glycero-3-phosphoglycerol (n-C14:1) [cytosol] | several | - | ygeD [ECED1_3291] | -
2-Acyl-sn-glycero-3-phosphoglycerol (n-C16:0) transporter via facilitated diffusion (periplasm) | 2-Acyl-sn-glycero-3-phosphoglycerol (n-C16:0) [periplasm] => 2-Acyl-sn-glycero-3-phosphoglycerol (n-C16:0) [cytosol] | several | - | ygeD [ECED1_3291] | -
2-Acyl-sn-glycero-3-phosphoglycerol (n-C16:1) transporter via facilitated diffusion (periplasm) | 2-Acyl-sn-glycero-3-phosphoglycerol (n-C16:1) [periplasm] => 2-Acyl-sn-glycero-3-phosphoglycerol (n-C16:1) [cytosol] | several | - | ygeD [ECED1_3291] | -
2-Acyl-sn-glycero-3-phosphoglycerol (n-C18:0) transporter via facilitated diffusion (periplasm) | 2-Acyl-sn-glycero-3-phosphoglycerol (n-C18:0) [periplasm] => 2-Acyl-sn-glycero-3-phosphoglycerol (n-C18:0) [cytosol] | several | - | ygeD [ECED1_3291] | -
2-Acyl-sn-glycero-3-phosphoglycerol (n-C18:1) transporter via facilitated diffusion (periplasm) | 2-Acyl-sn-glycero-3-phosphoglycerol (n-C18:1) [periplasm] => 2-Acyl-sn-glycero-3-phosphoglycerol (n-C18:1) [cytosol] | several | - | ygeD [ECED1_3291] | -
O-Acetyl-L-serine export via facilitated transport | O-Acetyl-L-serine [cytosol] => O-Acetyl-L-serine [periplasm] | several | - | yfiK [ECED1_3009] or eamA [ECED1_1663] | -
Acetate reversible transport via proton symport (periplasm) | Acetate [periplasm] + H+ [periplasm] <=> Acetate [cytosol] + H+ [cytosol] | several | - | - | -
Na+/Acetate symport (periplasm) | Acetate [periplasm] + Sodium [periplasm] => Acetate [cytosol] + Sodium [cytosol] | several | - | actP [ECED1_4795] | -
2-oxoglutarate reversible transport via symport (periplasm) | 2-Oxoglutarate [periplasm] + H+ [periplasm] <=> 2-Oxoglutarate [cytosol] + H+ [cytosol] | several | - | kgtP [ECED1_3019] | -
Adenine transport via proton symport (reversible) (periplasm) | Adenine [periplasm] + H+ [periplasm] <=> Adenine [cytosol] + H+ [cytosol] | several | - | yicE [ECED1_4339] or yicO [ECED1_4359] | -
D-alanyl-D-alanine (DalaDala) transport via ABC system (periplasm) | D-Alanyl-D-alanine [periplasm] + ATP [cytosol] + H2O [cytosol] => ADP [cytosol] + D-Alanyl-D-alanine [cytosol] + H+ [cytosol] + Phosphate [cytosol] | several | - | dppA [ECED1_4223] and dppB [ECED1_4222] and dppC [ECED1_4221] and dppD [ECED1_4220] and dppF [ECED1_4219] | -
L-alanine transport via ABC system (periplasm) | L-Alanine [periplasm] + ATP [cytosol] + H2O [cytosol] => ADP [cytosol] + L-Alanine [cytosol] + H+ [cytosol] + Phosphate [cytosol] | several | - | livF [ECED1_4127] and livG [ECED1_4128] and livH [ECED1_4130] and livJ [ECED1_4133] and livM [ECED1_4129] | -
L-alanine transport in via proton symport (periplasm) | L-Alanine [periplasm] + H+ [periplasm] <=> L-Alanine [cytosol] + H+ [cytosol] | several | - | - | -
Adenosine transport in via proton symport (periplasm) | Adenosine [periplasm] + H+ [periplasm] => Adenosine [cytosol] + H+ [cytosol] | several | - | nupG [ECED1_3427] or nupC [ECED1_2839] | -
Adenosine transport in via proton symport (periplasm) | Adenosine [periplasm] + H+ [periplasm] <=> Adenosine [cytosol] + H+ [cytosol] | several | - | xapB [ECED1_2849] | -
L-alanine transport in via proton symport (periplasm) | L-Alanine [periplasm] + H+ [periplasm] => L-Alanine [cytosol] + H+ [cytosol] | several | - | cycA [ECED1_5065] | -
L-alanine transport in via sodium symport (periplasm) | L-Alanine [periplasm] + Sodium [periplasm] => L-Alanine [cytosol] + Sodium [cytosol] | several | - | yaaJ [ECED1_0006] | -
Adenosylcobalamin transport via ABC system (periplasm) | Adenosylcobalamin [periplasm] + ATP [cytosol] + H2O [cytosol] => Adenosylcobalamin [cytosol] + ADP [cytosol] + H+ [cytosol] + Phosphate [cytosol] | several | - | btuC [ECED1_1913] and btuD [ECED1_1911] and btuF [ECED1_0165] | -
Allantoin transport in via proton symport (periplasm) | Allantoin [periplasm] + H+ [periplasm] <=> Allantoin [cytosol] + H+ [cytosol] | several | - | ybbW [ECED1_0530] | -
D-allose transport via ABC system (periplasm) | D-Allose [periplasm] + ATP [cytosol] + H2O [cytosol] => ADP [cytosol] + D-Allose [cytosol] + H+ [cytosol] + Phosphate [cytosol] | several | - | alsA [ECED1_4821] and alsB [ECED1_4822] and alsC [ECED1_4820] | -
L-ascorbate transport via PEP:Pyr PTS (periplasm) | L-Ascorbate [periplasm] + Phosphoenolpyruvate [cytosol] => L-ascorbate-6-phosphate [cytosol] + Pyruvate [cytosol] | several | - | ptsH [ECED1_2859] and ptsI [ECED1_2860] and ulaC [ECED1_4982] and ulaB [ECED1_4981] and ulaA [ECED1_4980] | -
L-asparagine transport via ABC system (periplasm) | L-Asparagine [periplasm] + ATP [cytosol] + H2O [cytosol] => ADP [cytosol] + L-Asparagine [cytosol] + H+ [cytosol] + Phosphate [cytosol] | several | - | - | -
L-asparagine reversible transport via proton symport (periplasm) | L-Asparagine [periplasm] + H+ [periplasm] <=> L-Asparagine [cytosol] + H+ [cytosol] | several | - | ansP [ECED1_1606] | -
L-aspartate transport via ABC system (periplasm) | L-Aspartate [periplasm] + ATP [cytosol] + H2O [cytosol] => ADP [cytosol] + L-Aspartate [cytosol] + H+ [cytosol] + Phosphate [cytosol] | several | 3.6.3.21 | gltI [ECED1_0645] and gltJ [ECED1_0644] and gltK [ECED1_0643] and gltL [ECED1_0642] | -
L-aspartate transport in via proton symport (periplasm) | L-Aspartate [periplasm] + H+ [periplasm] <=> L-Aspartate [cytosol] + H+ [cytosol] | several | - | - | -
Aspartate transport via proton symport (2 H) (periplasm) | L-Aspartate [periplasm] + 2 H+ [periplasm] => L-Aspartate [cytosol] + 2 H+ [cytosol] | several | - | dctA [ECED1_4206] | -
L-asparate transport via proton symport (3 H) (periplasm) | L-Aspartate [periplasm] + 3 H+ [periplasm] => L-Aspartate [cytosol] + 3 H+ [cytosol] | several | - | dcuA [ECED1_4926] or dcuB [ECED1_4856] | -
L-aspartate transport in via proton symport (periplasm) | L-Aspartate [periplasm] + H+ [periplasm] => L-Aspartate [cytosol] + H+ [cytosol] | several | - | gltP [ECED1_4805] | -
Aerobactin transport via ABC system (periplasm) | Aerobactin [periplasm] + ATP [cytosol] + H2O [cytosol] => ADP [cytosol] + Aerobactin [cytosol] + H+ [cytosol] + Phosphate [cytosol] | several | - | fhuB [ECED1_0159] and fhuC [ECED1_0157] and fhuD [ECED1_0158] | -
Arbutin transport via PEP:Pyr PTS (periplasm) | Arbutin [periplasm] + Phosphoenolpyruvate [cytosol] => Arbutin 6-phosphate [cytosol] + Pyruvate [cytosol] | several | - | bglF [ECED1_4412] and ptsH [ECED1_2859] and ptsI [ECED1_2860] | -
Beta-alanine transport in via proton symport (periplasm) | Beta-Alanine [periplasm] + H+ [periplasm] => Beta-Alanine [cytosol] + H+ [cytosol] | several | - | cycA [ECED1_5065] | -
Biotin transport via proton symport (periplasm) | Biotin [periplasm] + H+ [periplasm] => Biotin [cytosol] + H+ [cytosol] | several | - | - | -
Butanesulfonate transport via ABC system (periplasm) | ATP [cytosol] + Butanesulfonate [periplasm] + H2O [cytosol] => ADP [cytosol] + Butanesulfonate [cytosol] + H+ [cytosol] + Phosphate [cytosol] | several | - | (ssuA [ECED1_0966] and ssuB [ECED1_0963] and ssuC [ECED1_0964]) or (tauA [ECED1_0392] and tauB [ECED1_0393] and tauC [ECED1_0394]) | -
Butyrate transport via proton symport, reversible (periplasm) | Butyrate (n-C4:0) [periplasm] + H+ [periplasm] <=> Butyrate (n-C4:0) [cytosol] + H+ [cytosol] | several | - | atoE [ECED1_2690] | -
Cobinamide transport via ABC system (uptake, periplasm) | ATP [cytosol] + Cobinamide [periplasm] + H2O [cytosol] => ADP [cytosol] + Cobinamide [cytosol] + H+ [cytosol] + Phosphate [cytosol] | several | 3.6.3.33 | btuC [ECED1_1913] and btuD [ECED1_1911] and btuF [ECED1_0165] | -
Cob(1)alamin transport via ABC system (periplasm) | ATP [cytosol] + Cob(I)alamin [periplasm] + H2O [cytosol] => ADP [cytosol] + Cob(I)alamin [cytosol] + H+ [cytosol] + Phosphate [cytosol] | several | 3.6.3.33 | btuC [ECED1_1913] and btuD [ECED1_1911] and btuF [ECED1_0165] | -
CO2 transporter via diffusion (periplasm) | CO2 [periplasm] <=> CO2 [cytosol] | several | - | none (spontaneous) | -
Coprogen transport via ABC system (periplasm) | ATP [cytosol] + Coprogen [periplasm] + H2O [cytosol] => ADP [cytosol] + Coprogen [cytosol] + H+ [cytosol] + Phosphate [cytosol] | several | - | fhuB [ECED1_0159] and fhuC [ECED1_0157] and fhuD [ECED1_0158] | -
L-Cysteinylglycine (Cys-Gly) transport via ABC system (periplasm) | ATP [cytosol] + Cys Gly [periplasm] + H2O [cytosol] => ADP [cytosol] + Cys Gly [cytosol] + H+ [cytosol] + Phosphate [cytosol] | several | - | dppA [ECED1_4223] and dppB [ECED1_4222] and dppC [ECED1_4221] and dppD [ECED1_4220] and dppF [ECED1_4219] | -
Choline transport via ABC system (periplasm) | ATP [cytosol] + Choline [periplasm] + H2O [cytosol] => ADP [cytosol] + Choline [cytosol] + H+ [cytosol] + Phosphate [cytosol] | several | - | yehW [ECED1_2572] and yehX [ECED1_2573] and yehY [ECED1_2574] and yehZ [ECED1_2575] | -
Chitobiose transport via PEP:Pyr PTS (periplasm) | N,N'-diacetylchitobiose [periplasm] + Phosphoenolpyruvate [cytosol] => Diacetylchitobiose-6-phosphate [cytosol] + Pyruvate [cytosol] | several | - | ptsI [ECED1_2860] | -
L-carnitine transport via ABC system (periplasm) | ATP [cytosol] + L-Carnitine [periplasm] + H2O [cytosol] => ADP [cytosol] + L-Carnitine [cytosol] + H+ [cytosol] + Phosphate [cytosol] | several | - | proV [ECED1_3132] and proW [ECED1_3133] and proX [ECED1_3134] | -
L-carnitine outward transport (H+ antiport) | L-Carnitine [periplasm] + H+ [periplasm] <=> L-Carnitine [cytosol] + H+ [cytosol] | several | - | proP [ECED1_4845] | -
Carnitine/butyrobetaine antiporter (periplasm) | L-Carnitine [periplasm] + Gamma-butyrobetaine [cytosol] => L-Carnitine [cytosol] + Gamma-butyrobetaine [periplasm] | several | - | caiT [ECED1_0039] | -
Cytosine transport in via proton symport (periplasm) | Cytosine [periplasm] + H+ [periplasm] => Cytosine [cytosol] + H+ [cytosol] | several | - | codB [ECED1_0368] | -
Crotonobetaine transport via ABC system (periplasm) | ATP [cytosol] + Crotonobetaine [periplasm] + H2O [cytosol] => ADP [cytosol] + Crotonobetaine [cytosol] + H+ [cytosol] + Phosphate [cytosol] | several | - | proV [ECED1_3132] and proW [ECED1_3133] and proX [ECED1_3134] | -
Cronobetaine outward transport (H+ antiport) | Crotonobetaine [periplasm] + H+ [periplasm] <=> Crotonobetaine [cytosol] + H+ [cytosol] | several | - | proP [ECED1_4845] | -
Deoxyinosine transport in via proton symport (periplasm) | Deoxyinosine [periplasm] + H+ [periplasm] => Deoxyinosine [cytosol] + H+ [cytosol] | several | - | nupG [ECED1_3427] | -
Dimethyl sulfoxide transport via diffusion (periplasm) | Dimethyl sulfoxide [periplasm] <=> Dimethyl sulfoxide [cytosol] | several | - | none (spontaneous) | -
D-cysteine uptake via ABC system (periplasm) | ATP [cytosol] + D-Cysteine [periplasm] + H2O [cytosol] => ADP [cytosol] + D-Cysteine [cytosol] + H+ [cytosol] + Phosphate [cytosol] | several | - | - | -
D-serine transport in via proton symport (periplasm) | H+ [periplasm] + D-Serine [periplasm] => H+ [cytosol] + D-Serine [cytosol] | several | - | cycA [ECED1_5065] | -
Cytidine transport in via proton symport (periplasm) | Cytidine [periplasm] + H+ [periplasm] => Cytidine [cytosol] + H+ [cytosol] | several | - | nupC [ECED1_2839] or nupG [ECED1_3427] | -
Cytidine transport in via proton symport (periplasm) | Cytidine [periplasm] + H+ [periplasm] <=> Cytidine [cytosol] + H+ [cytosol] | several | - | xapB [ECED1_2849] | -
D-lactate transport via proton symport (periplasm) | H+ [periplasm] + D-Lactate [periplasm] <=> H+ [cytosol] + D-Lactate [cytosol] | several | - | yghK [ECED1_3617] | -
Deoxyuridine transport in via proton symport (periplasm) | Deoxyuridine [periplasm] + H+ [periplasm] => Deoxyuridine [cytosol] + H+ [cytosol] | several | - | nupG [ECED1_3427] or nupC [ECED1_2839] | -
Deoxyadenosine transport in via proton symport (periplasm) | Deoxyadenosine [periplasm] + H+ [periplasm] => Deoxyadenosine [cytosol] + H+ [cytosol] | several | - | nupG [ECED1_3427] or nupC [ECED1_2839] | -
D-alanine transport in via proton symport (periplasm) | D-Alanine [periplasm] + H+ [periplasm] => D-Alanine [cytosol] + H+ [cytosol] | several | - | cycA [ECED1_5065] | -
M-diaminopimelic acid ABC transport (periplasm) | Meso-2,6-Diaminoheptanedioate [periplasm] + ATP [cytosol] + H2O [cytosol] => Meso-2,6-Diaminoheptanedioate [cytosol] + ADP [cytosol] + H+ [cytosol] + Phosphate [cytosol] | several | - | - | -
Formaldehyde transport via diffusion (periplasm) | Formaldehyde [periplasm] <=> Formaldehyde [cytosol] | several | - | none (spontaneous) | -
Ethanolamine transport in via proton symport | Ethanolamine [periplasm] + H+ [periplasm] => Ethanolamine [cytosol] + H+ [cytosol] | several | - | - | -
Deoxycytidine transport in via proton symport (periplasm) | Deoxycytidine [periplasm] + H+ [periplasm] => Deoxycytidine [cytosol] + H+ [cytosol] | several | - | nupC [ECED1_2839] or nupG [ECED1_3427] | -
Ethanesulfonate transport via ABC system (periplasm) | ATP [cytosol] + Ethanesulfonate [periplasm] + H2O [cytosol] => ADP [cytosol] + Ethanesulfonate [cytosol] + H+ [cytosol] + Phosphate [cytosol] | several | - | ssuA [ECED1_0966] and ssuB [ECED1_0963] and ssuC [ECED1_0964] | -
Ethanol reversible transport via diffusion (periplasm) | Ethanol [periplasm] <=> Ethanol [cytosol] | several | - | none (spontaneous) | -
Fructose-6-phosphate transport via phosphate antiport (periplasm) | D-Fructose 6-phosphate [periplasm] + 2 Phosphate [cytosol] => D-Fructose 6-phosphate [cytosol] + 2 Phosphate [periplasm] | several | - | uhpT [ECED1_4361] | -
2-dehydro-3-deoxy-D-gluconate transport via proton symport, reversible (periplasm) | 2-Dehydro-3-deoxy-D-gluconate [periplasm] + H+ [periplasm] <=> 2-Dehydro-3-deoxy-D-gluconate [cytosol] + H+ [cytosol] | several | - | kdgT [ECED1_4612] | -
L-fucose transport via proton symport (periplasm) | L-Fucose [periplasm] + H+ [periplasm] <=> L-Fucose [cytosol] + H+ [cytosol] | several | - | fucP [ECED1_3254] | -
Fumarate transport via proton symport (2 H) (periplasm) | Fumarate [periplasm] + 2 H+ [periplasm] => Fumarate [cytosol] + 2 H+ [cytosol] | several | - | dctA [ECED1_4206] | -
Fumarate transport via proton symport (3 H) (periplasm) | Fumarate [periplasm] + 3 H+ [periplasm] => Fumarate [cytosol] + 3 H+ [cytosol] | several | - | dcuA [ECED1_4926] or dcuB [ECED1_4856] or dcuC [ECED1_0618] | -
Enterochelin transport (secretion) | Enterochelin [cytosol] + H+ [periplasm] => Enterochelin [periplasm] + H+ [cytosol] | several | - | ybdA [ECED1_0588] | -
Sn-glycerol-3-phosphocholine transport via ABC system (periplasm) | ATP [cytosol] + Sn-Glycero-3-phosphocholine [periplasm] + H2O [cytosol] => ADP [cytosol] + Sn-Glycero-3-phosphocholine [cytosol] + H+ [cytosol] + Phosphate [cytosol] | several | - | ugpA [ECED1_4125] and ugpB [ECED1_4126] and ugpC [ECED1_4123] and ugpE [ECED1_4124] | -
Sn-glycerol-3-phosphoethanolamine transport via ABC system (periplasm) | ATP [cytosol] + Sn-Glycero-3-phosphoethanolamine [periplasm] + H2O [cytosol] => ADP [cytosol] + Sn-Glycero-3-phosphoethanolamine [cytosol] + H+ [cytosol] + Phosphate [cytosol] | several | - | ugpA [ECED1_4125] and ugpB [ECED1_4126] and ugpC [ECED1_4123] and ugpE [ECED1_4124] | -
Sn-glycerol-3-phosphoglycerol transport via ABC system (periplasm) | ATP [cytosol] + Glycerophosphoglycerol [periplasm] + H2O [cytosol] => ADP [cytosol] + Glycerophosphoglycerol [cytosol] + H+ [cytosol] + Phosphate [cytosol] | several | - | ugpA [ECED1_4125] and ugpB [ECED1_4126] and ugpC [ECED1_4123] and ugpE [ECED1_4124] | -
Sn-glycerol-3-phosphoethanolamine transport via ABC system (periplasm) | ATP [cytosol] + Sn-Glycero-3-phospho-1-inositol [periplasm] + H2O [cytosol] => ADP [cytosol] + Sn-Glycero-3-phospho-1-inositol [cytosol] + H+ [cytosol] + Phosphate [cytosol] | several | - | ugpA [ECED1_4125] and ugpB [ECED1_4126] and ugpC [ECED1_4123] and ugpE [ECED1_4124] | -
Sn-glycerol-3-phosphoserine transport via ABC system (periplasm) | ATP [cytosol] + Glycerophosphoserine [periplasm] + H2O [cytosol] => ADP [cytosol] + Glycerophosphoserine [cytosol] + H+ [cytosol] + Phosphate [cytosol] | several | - | ugpA [ECED1_4125] and ugpB [ECED1_4126] and ugpC [ECED1_4123] and ugpE [ECED1_4124] | -
Glucose-6-phosphate transport via phosphate antiport (periplasm) | D-Glucose 6-phosphate [periplasm] + 2 Phosphate [cytosol] => D-Glucose 6-phosphate [cytosol] + 2 Phosphate [periplasm] | several | - | uhpT [ECED1_4361] | -
Deoxyguanosine transport in via proton symport (periplasm) | Deoxyguanosine [periplasm] + H+ [periplasm] => Deoxyguanosine [cytosol] + H+ [cytosol] | several | - | nupG [ECED1_3427] | -
D-galactonate transport via proton symport (periplasm) | D-Galactonate [periplasm] + H+ [periplasm] => D-Galactonate [cytosol] + H+ [cytosol] | several | - | dgoT [ECED1_4382] | -
Fructose transport via PEP:Pyr PTS (f6p generating) (periplasm) | D-Fructose [periplasm] + Phosphoenolpyruvate [cytosol] => D-Fructose 6-phosphate [cytosol] + Pyruvate [cytosol] | several | - | manX [ECED1_2020] and manY [ECED1_2021] and manZ [ECED1_2022] and ptsH [ECED1_2859] and ptsI [ECED1_2860] | -
D-fructose transport via PEP:Pyr PTS (periplasm) | D-Fructose [periplasm] + Phosphoenolpyruvate [cytosol] => D-Fructose 1-phosphate [cytosol] + Pyruvate [cytosol] | several | - | fruA [ECED1_2615] and fruB [ECED1_2617] and ptsH [ECED1_2859] and ptsI [ECED1_2860] | -
D-galactarte transport via proton symport, reversible (periplasm) | D-Galactarate [periplasm] + H+ [periplasm] <=> D-Galactarate [cytosol] + H+ [cytosol] | several | - | gudP [ECED1_3242] | -
L-glutamine transport via ABC system (periplasm) | ATP [cytosol] + L-Glutamine [periplasm] + H2O [cytosol] => ADP [cytosol] + L-Glutamine [cytosol] + H+ [cytosol] + Phosphate [cytosol] | several | 3.6.3.21 | glnH [ECED1_0776] and glnP [ECED1_0775] and glnQ [ECED1_0774] | -
D-galactose transport via ABC system (periplasm) | ATP [cytosol] + D-Galactose [periplasm] + H2O [cytosol] => ADP [cytosol] + D-Galactose [cytosol] + H+ [cytosol] + Phosphate [cytosol] | several | 3.6.3.17 | (mglA [ECED1_2596] and mglB [ECED1_2597] and mglC [ECED1_2595]) or (ytfT [ECED1_5086] and ytfQ [ECED1_5084] and ytfR [ECED1_5085] and ytfT [ECED1_5086]) | -
D-galactose transport in via proton symport (periplasm) | D-Galactose [periplasm] + H+ [periplasm] => D-Galactose [cytosol] + H+ [cytosol] | several | - | galP [ECED1_3406] | -
D-Glucosamine 6-phosphate transport via phosphate antiport (periplasm) | D-Glucosamine 6-phosphate [periplasm] + 2 Phosphate [cytosol] => D-Glucosamine 6-phosphate [cytosol] + 2 Phosphate [periplasm] | several | - | uhpT [ECED1_4361] | -
D-glucosamine transport via PEP:Pyr PTS (periplasm) | D-Glucosamine [periplasm] + Phosphoenolpyruvate [cytosol] => D-Glucosamine 6-phosphate [cytosol] + Pyruvate [cytosol] | several | - | manX [ECED1_2020] and manY [ECED1_2021] and manZ [ECED1_2022] and ptsH [ECED1_2859] and ptsI [ECED1_2860] | -
L-glutamate transport via ABC system (periplasm) | ATP [cytosol] + L-Glutamate [periplasm] + H2O [cytosol] => ADP [cytosol] + L-Glutamate [cytosol] + H+ [cytosol] + Phosphate [cytosol] | several | 3.6.3.21 | gltI [ECED1_0645] and gltJ [ECED1_0644] and gltK [ECED1_0643] and gltL [ECED1_0642] | -
4-aminobutyrate/glutamate antiport (periplasm) | 4-Aminobutanoate [cytosol] + L-Glutamate [periplasm] <=> 4-Aminobutanoate [periplasm] + L-Glutamate [cytosol] | several | - | gadC [ECED1_1638] | -
4-aminobutyrate transport in via proton symport (periplasm) | 4-Aminobutanoate [periplasm] + H+ [periplasm] => 4-Aminobutanoate [cytosol] + H+ [cytosol] | several | - | gabP [ECED1_3116] | -
L-glutamate transport via proton symport, reversible (periplasm) | L-Glutamate [periplasm] + H+ [periplasm] <=> L-Glutamate [cytosol] + H+ [cytosol] | several | - | gltP [ECED1_4805] | -
Dihydroxyacetone transport via facilitated diffusion (periplasm) | Dihydroxyacetone [periplasm] <=> Dihydroxyacetone [cytosol] | several | - | - | -
Na+/glutamate symport (periplasm) | L-Glutamate [periplasm] + Sodium [periplasm] => L-Glutamate [cytosol] + Sodium [cytosol] | several | - | gltS [ECED1_4337] | -
Glyceraldehyde facilitated diffusion (periplasm) | D-Glyceraldehyde [periplasm] <=> D-Glyceraldehyde [cytosol] | several | - | glpF [ECED1_4629] | -
Glycine betaine transport via ABC system (periplasm) | ATP [cytosol] + Glycine betaine [periplasm] + H2O [cytosol] => ADP [cytosol] + Glycine betaine [cytosol] + H+ [cytosol] + Phosphate [cytosol] | several | - | yehW [ECED1_2572] and yehX [ECED1_2573] and yehY [ECED1_2574] and yehZ [ECED1_2575] | -
Glycine betaine transport via proton symport (periplasm) | Glycine betaine [periplasm] + H+ [periplasm] => Glycine betaine [cytosol] + H+ [cytosol] | several | - | proP [ECED1_4845] | -
Sn-Glycerol 2-phosphate transport via ABC system (periplasm) | ATP [cytosol] + Glycerol 2-phosphate [periplasm] + H2O [cytosol] => ADP [cytosol] + Glycerol 2-phosphate [cytosol] + H+ [cytosol] + Phosphate [cytosol] | several | - | ugpA [ECED1_4125] and ugpB [ECED1_4126] and ugpC [ECED1_4123] and ugpE [ECED1_4124] | -
Sn-Glycerol 3-phosphate transport via ABC system (periplasm) | ATP [cytosol] + Glycerol 3-phosphate [periplasm] + H2O [cytosol] => ADP [cytosol] + Glycerol 3-phosphate [cytosol] + H+ [cytosol] + Phosphate [cytosol] | several | 3.6.3.20 | ugpA [ECED1_4125] and ugpB [ECED1_4126] and ugpC [ECED1_4123] and ugpE [ECED1_4124] | -
Glycerol-3-phosphate : phosphate antiporter (periplasm) | Glycerol 3-phosphate [periplasm] + Phosphate [cytosol] => Glycerol 3-phosphate [cytosol] + Phosphate [periplasm] | several | - | glpT [ECED1_2705] | -
D-glycerate transport via proton symport, reversible (periplasm) | (R)-Glycerate [periplasm] + H+ [periplasm] <=> (R)-Glycerate [cytosol] + H+ [cytosol] | several | - | gudP [ECED1_3242] | -
D-gluconate transport via proton symport, reversible (periplasm) | D-Gluconate [periplasm] + H+ [periplasm] <=> D-Gluconate [cytosol] + H+ [cytosol] | several | - | gntU [ECED1_4110] or gntT [ECED1_4076] | -
Glycolate transport via proton symport, reversible (periplasm) | Glycolate [periplasm] + H+ [periplasm] <=> Glycolate [cytosol] + H+ [cytosol] | several | - | yghK [ECED1_3617] | -
Glycolate transport via sodium symport (periplasm) | Glycolate [periplasm] + Sodium [periplasm] => Glycolate [cytosol] + Sodium [cytosol] | several | - | actP [ECED1_4795] | -
D-glucarate transport via proton symport, reversible (periplasm) | D-Glucarate [periplasm] + H+ [periplasm] <=> D-Glucarate [cytosol] + H+ [cytosol] | several | - | gudP [ECED1_3242] | -
D-glucuronate transport via proton symport, reversible (periplasm) | D-Glucuronate [periplasm] + H+ [periplasm] <=> D-Glucuronate [cytosol] + H+ [cytosol] | several | - | kdgT [ECED1_4612] | -
Glycerol transport via channel (periplasm) | Glycerol [cytosol] <=> Glycerol [periplasm] | several | - | glpF [ECED1_4629] (can also be spontaneous) | -
D-glucose transport via ABC system (periplasm) | ATP [cytosol] + D-Glucose [periplasm] + H2O [cytosol] => ADP [cytosol] + D-Glucose [cytosol] + H+ [cytosol] + Phosphate [cytosol] | several | 3.6.3.17 | mglA [ECED1_2596] and mglB [ECED1_2597] and mglC [ECED1_2595] | -
D-glucose transport via PEP:Pyr PTS (periplasm) | D-Glucose [periplasm] + Phosphoenolpyruvate [cytosol] => D-Glucose 6-phosphate [cytosol] + Pyruvate [cytosol] | several | - | (crr [ECED1_2861] and malX [ECED1_1821] and ptsH [ECED1_2859] and ptsI [ECED1_2860]) or (crr [ECED1_2861] and ptsG [ECED1_1244] and ptsH [ECED1_2859] and ptsI [ECED1_2860]) or (manX [ECED1_2020] and manY [ECED1_2021] and manZ [ECED1_2022] and ptsH [ECED1_2859] and ptsI [ECED1_2860]) | -
D-glucose transport in via proton symport (periplasm) | D-Glucose [periplasm] + H+ [periplasm] => D-Glucose [cytosol] + H+ [cytosol] | several | - | galP [ECED1_3406] | -
Glycine transport in via proton symport (periplasm) | Glycine [periplasm] + H+ [periplasm] => Glycine [cytosol] + H+ [cytosol] | several | - | cycA [ECED1_5065] | -
Glycine transport in via proton symport (periplasm) | Glycine [periplasm] + H+ [periplasm] <=> Glycine [cytosol] + H+ [cytosol] | several | - | - | -
Glycine transport in via sodium symport (periplasm) | Glycine [periplasm] + Sodium [periplasm] => Glycine [cytosol] + Sodium [cytosol] | several | - | yaaJ [ECED1_0006] | -
3-hydroxycinnamic acid transport via proton symport, reversible (periplasm) | 3-hydroxycinnamic acid [periplasm] + H+ [periplasm] <=> 3-hydroxycinnamic acid [cytosol] + H+ [cytosol] | several | - | mhpT [ECED1_0381] | -
Guanosine transport in via proton symport (periplasm) | Guanosine [periplasm] + H+ [periplasm] => Guanosine [cytosol] + H+ [cytosol] | several | - | nupG [ECED1_3427] | -
Hexanoate transport via proton symport, reversible (periplasm) | H+ [periplasm] + Hexanoate (n-C6:0) [periplasm] <=> H+ [cytosol] + Hexanoate (n-C6:0) [cytosol] | several | - | atoE [ECED1_2690] | -
L-histidine transport via ABC system (periplasm) | ATP [cytosol] + H2O [cytosol] + L-Histidine [periplasm] => ADP [cytosol] + H+ [cytosol] + L-Histidine [cytosol] + Phosphate [cytosol] | several | 3.6.3.21 | hisJ [ECED1_2773] and hisM [ECED1_2771] and hisP [ECED1_2770] and hisQ [ECED1_2772] | -
L-histidine reversible transport via proton symport (periplasm) | H+ [periplasm] + L-Histidine [periplasm] <=> H+ [cytosol] + L-Histidine [cytosol] | several | - | aroP [ECED1_0110] | -
L-homoserineserine efflux via proton symport | H+ [periplasm] + L-Homoserine [cytosol] => H+ [cytosol] + L-Homoserine [periplasm] | several | - | rhtB [ECED1_4509] | -
Guanine transport in via proton symport (periplasm) | Guanine [periplasm] + H+ [periplasm] => Guanine [cytosol] + H+ [cytosol] | several | - | yicE [ECED1_4339] | -
Guanine transport via diffusion (periplasm) | Guanine [periplasm] <=> Guanine [cytosol] | several | - | - | -
H2O transport via diffusion (periplasm) | H2O [periplasm] <=> H2O [cytosol] | several | - | aqpZ [ECED1_0842] (can also be spontaneous) | -
3-(3-hydroxyphenyl)propionate transport via proton symport, reversible (periplasm) | 3-(3-hydroxy-phenyl)propionate [periplasm] + H+ [periplasm] <=> 3-(3-hydroxy-phenyl)propionate [cytosol] + H+ [cytosol] | several | - | mhpT [ECED1_0381] | -
H2s transport (periplasm) | Hydrogen sulfide [cytosol] => Hydrogen sulfide [periplasm] | several | - | none (spontaneous) | -
Hydrogen transport diffusion (periplasm) | Hydrogen [periplasm] <=> Hydrogen [cytosol] | several | - | none (spontaneous) | -
Hypoxanthine transport (periplasm) | Hypoxanthine [periplasm] <=> Hypoxanthine [cytosol] | several | - | - | -
L-lactate reversible transport via proton symport (periplasm) | H+ [periplasm] + L-Lactate [periplasm] <=> H+ [cytosol] + L-Lactate [cytosol] | several | - | yghK [ECED1_3617] | -
L-isoleucine transport via ABC system (periplasm) | ATP [cytosol] + H2O [cytosol] + L-Isoleucine [periplasm] => ADP [cytosol] + H+ [cytosol] + L-Isoleucine [cytosol] + Phosphate [cytosol] | several | - | livF [ECED1_4127] and livG [ECED1_4128] and livH [ECED1_4130] and livJ [ECED1_4133] and livM [ECED1_4129] | -
L-isoleucine reversible transport via proton symport (periplasm) | H+ [periplasm] + L-Isoleucine [periplasm] <=> H+ [cytosol] + L-Isoleucine [cytosol] | several | - | brnQ [ECED1_0424] | -
L-alanyl-D-glutamate transport in via proton symport (periplasm) | L-alanine-D-glutamate [periplasm] + H+ [periplasm] => L-alanine-D-glutamate [cytosol] + H+ [cytosol] | several | - | ydgR [ECED1_1835] or yhiP [ECED1_4165] or yjdL [ECED1_4866] or ybgH [ECED1_0681] | -
L-alanyl-L-glutamate transport in via proton symport (periplasm) | L-alanine-L-glutamate [periplasm] + H+ [periplasm] => L-alanine-L-glutamate [cytosol] + H+ [cytosol] | several | - | ydgR [ECED1_1835] or yhiP [ECED1_4165] or yjdL [ECED1_4866] or ybgH [ECED1_0681] | -
Indole transport via proton symport, reversible (periplasm) | H+ [periplasm] + Indole [periplasm] <=> H+ [cytosol] + Indole [cytosol] | several | - | mtr [ECED1_3821] | -
Na+/myo-inositol symporter (periplasm) | Myo-Inositol [periplasm] + Sodium [periplasm] => Myo-Inositol [cytosol] + Sodium [cytosol] | several | - | yidK [ECED1_4374] | -

Subsystem: Transport, Inner Membrane